Schematic Model for ATG5/CHOP/Smac pathway and ATG5/Smac pathway in cancer cells responding to hypoxia
Beclin-1-independent autophagy mediates programmed cancer cell death through interplays with endoplasmic reticulum and/or mitochondria in colbat chloride-induced hypoxia. Lei Sun, et al. Am J Cancer Res. 2015;5(9):2626-2642. PMC4633894, F7

Schematic Model for ATG5/CHOP/Smac pathway and ATG5/Smac pathway in cancer cells responding to hypoxia. A. Interactions between autophagy, ER stress and mitochondrial response in cancer cells responding to hypoxia induced by CoCl2: Although Beclin-1 can be down or up-regulated in responding to the CoCl2-induced hypoxia, it does not participate in autophagy formation. In contrast, ATG5 does not significantly respond to the hypoxia in transcription, it critically participate autophagy formation in the hypoxia. There are two pathways for ATG5 participating the induction of programmed cell death of cancer, each pathway have a subpathway by passing LC3II formation. Pathway A, autophagy, ER and mitochondrial responses: (a1) ATG5/CHOP/LC3II/Smac; (a2) ATG5/CHOP/SMAC; pathway B, autophagy and mitochondrial responses: (b1) ATG5/LC3II/SMAC; and (b2) ATG5/SMAC. B. Comparison of the ATG5/CHOP/SMAC pathway in the HeLa cells with the ATG5/SMAC pathway in the MDA-MB-231 cells: In the HeLa cells, ATG5 up-regulates CHOP, which subsequently up-regulates SMAC; while in the MDA-MB-231 cells, ATG5 induces LC3 II/I, leading to activation of SMAC. In addition, ATG5-induced CHOP in the HeLa cells also promotes LC3II, forming a positive loop to strengthen PCD through activation of SMAC/caspase-3 pathway, whereas CHOP inhibits ATG5 in the MDA-MB-231 cells in the absence of CoCl2. ATG5: Autophagy protein 5; ATF4: activating transcription factor 4 (tax-responsive enhancer element B67); XBP1 u/s: X-box binding protein 1 unspliced/spliced; LC3/ MAP1LC3A: Microtubule-associated proteins 1A/1B light chain 3A; a light chain of the microtubule-associated protein 1; CHOP/DDIT3: DNA-damage inducible transcript 3; SMAC/ DIABLO: second mitochondria-derived activator of caspases; ER: endoplasmic reticulum; Mit. Stress: mitochondrial stress; PCD: programmed cell death.
